Organism: Bos taurus
Type: enzyme
General function: Cell wall/membrane/envelope biogenesis

Associated metabolites:
Hyaluronic acid; Hyaluronan

Protein: Aggrecan (UniProt Q6XL68, BMDBP02228)